Glycolysis in Pseudomonas fluorescens (strain ATCC BAA-477 / NRRL B-23932 / Pf-5)

Class: Carbohydrate degradation

Sub-pathway: D-glyceraldehyde 3-phosphate and glycerone phosphate from D-glucose
Step 2 of 4: Glucose-6-phosphate isomerase, gene pgi (PFL_5280), UniProt Q4K5Y1, EC 5.3.1.9
  alpha-D-glucose 6-phosphate = beta-D-fructose 6-phosphate [RHEA:11816]
  Location: Cytoplasm
  Evidence for the pathway: by sequence model

Sub-pathway: D-glyceraldehyde 3-phosphate from glycerone phosphate
Step 1 of 1: Triosephosphate isomerase, gene tpiA (PFL_0839), UniProt Q4KIF9, EC 5.3.1.1
  D-glyceraldehyde 3-phosphate = dihydroxyacetone phosphate [RHEA:18585]
  Location: Cytoplasm
  Evidence for the pathway: by sequence model

Sub-pathway: pyruvate from D-glyceraldehyde 3-phosphate
Step 2 of 5: Phosphoglycerate kinase, gene pgk (PFL_5784), UniProt Q4K4J1, EC 2.7.2.3
  (2R)-3-phosphoglycerate + ATP = (2R)-3-phospho-glyceroyl phosphate + ADP [RHEA:14801]
  Location: Cytoplasm
  Evidence for the pathway: by sequence model
Step 3 of 5: 2,3-bisphosphoglycerate-independent phosphoglycerate mutase, gene gpmI (PFL_0371), UniProt Q4KJR8, EC 5.4.2.12
  (2R)-2-phosphoglycerate = (2R)-3-phosphoglycerate [RHEA:15901]
  Cofactors: Mn(2+)
  Function: Catalyzes the interconversion of 2-phosphoglycerate and 3-phosphoglycerate.
  Evidence for the pathway: by sequence model
Step 4 of 5: Enolase, gene eno (PFL_1196), UniProt Q4KHF6, EC 4.2.1.11
  (2R)-2-phosphoglycerate = phosphoenolpyruvate + H2O [RHEA:10164]
  Cofactors: Mg(2+)
  Location: Cytoplasm. Secreted. Cell surface
  Evidence for the pathway: by sequence model
